ATOH7 (atonal bHLH transcription factor 7)
Homo sapiens, OmniPath curated transcription factor targets

Targets, with the resources that list them (1):
- POU4F2 (POU class 4 homeobox 2): CollecTRI, ExTRI, GEREDB, SIGNOR; PMID 11156601, 11172005, 14623245, 17653051
